Reaction: Acetyl-CoA + Octanoyl-CoA <-> Coenzyme A + 3-Oxodecanoyl-CoA (SABIO-RK)

Helianthus annuus: acetyl-CoA C-acyltransferase (EC 2.3.1.16), Q6W6X6. Source: Glyoxysomal acetoacetyl-CoA thiolase and 3-oxoacyl-CoA thiolase from sunflower cotyledons (PMID 11925043).
  - Coenzyme A + 3-Oxodecanoyl-CoA => Octanoyl-CoA + Acetyl-CoA; tissue cotyledon; recombinant; pH 8.9; Km(3-Oxodecanoyl-CoA) 3e-06 M, concentration(Coenzyme A) 0.00024 M
Homo sapiens: acetyl-CoA C-acyltransferase (EC 2.3.1.16), HADHA (P40939). Source: Human liver long-chain 3-hydroxyacyl-coenzyme A dehydrogenase is a multifunctional membrane-bound beta-oxidation enzyme of mitochondria (PMID 1550553).
  - Coenzyme A + 3-Oxodecanoyl-CoA => Octanoyl-CoA + Acetyl-CoA; tissue liver